Organism: Campylobacter hominis (strain ATCC BAA-381 / DSM 21671 / CCUG 45161 / LMG 19568 / NCTC 13146 / CH001A)

Member: Queuine tRNA-ribosyltransferase, gene tgt (CHAB381_1172), UniProt A7I2I6, EC 2.4.2.29
  7-aminomethyl-7-carbaguanine + guanosine(34) in tRNA = 7-aminomethyl-7-carbaguanosine(34) in tRNA + guanine [RHEA:24104]
  Cofactors: Zn(2+)
  Function: Catalyzes the base-exchange of a guanine (G) residue with the queuine precursor 7-aminomethyl-7-deazaguanine (PreQ1) at position 34 (anticodon wobble position) in tRNAs with GU(N) anticodons (tRNA-Asp, -Asn, -His and -Tyr). Catalysis occurs through a double-displacement mechanism. The nucleophile active site attacks the C1' of nucleotide 34 to detach the guanine base from the RNA, forming a covalent enzyme-RNA intermediate. The proton acceptor active site deprotonates the incoming PreQ1, allowing a nucleophilic attack on the C1' of the ribose to form the product. After dissociation, two additional enzymatic reactions on the tRNA convert PreQ1 to queuine (Q), resulting in the hypermodified nucleoside queuosine (7-(((4,5-cis-dihydroxy-2-cyclopenten-1-yl)amino)methyl)-7-deazaguanosine).
  Evidence for the pathway: by sequence model

Pathway: tRNA-queuosine biosynthesis (trna modification) in Campylobacter hominis (strain ATCC BAA-381 / DSM 21671 / CCUG 45161 / LMG 19568 / NCTC 13146 / CH001A).
